ukrain
Homo sapiens, Comparative Toxicogenomics Database, MeSH C060921

Effects on cell and tissue processes:
- ukrain results in decreased lactate dehydrogenase activity, in Liver (PMID 16208625)
